IFRD1
Organism: Homo sapiens
Identifier: O00458
Protein name: Interferon-related developmental regulator 1

Regulation collected from pathway and interaction resources:
- Signalling regulators without a cited paper, each acts on IFRD1: TAF1 [PhosphoPoint]
- ATF6 (Cyclic AMP-dependent transcription factor ATF-6 alpha) induces transcription of IFRD1 [ExTRI, NTNU.Curated; PMID 23517917]
- Binding partners, no direction known: RIT1 [HPRD, SPIKE; PMID 16169070]

Intercellular roles and location: intracellular, transmembrane, transmembrane predicted